Curated chemical-gene interactions, Comparative Toxicogenomics Database (part 20 of 31)
Organism: Homo sapiens

- [INS protein co-treated with Dexamethasone co-treated with 1-Methyl-3-isobutylxanthine co-treated with the compound co-treated with bisphenol F] results in decreased expression of MRPS5 mRNA (PMID 28628672)
- [INS protein co-treated with Dexamethasone co-treated with 1-Methyl-3-isobutylxanthine co-treated with the compound co-treated with bisphenol F] results in decreased expression of MXRA7 mRNA (PMID 28628672)
- [INS protein co-treated with Dexamethasone co-treated with 1-Methyl-3-isobutylxanthine co-treated with the compound co-treated with bisphenol F] results in decreased expression of MYBL2 mRNA (PMID 28628672)
- [INS protein co-treated with Dexamethasone co-treated with 1-Methyl-3-isobutylxanthine co-treated with the compound co-treated with bisphenol F] results in decreased expression of MYO1C mRNA (PMID 28628672)
- [INS protein co-treated with Dexamethasone co-treated with 1-Methyl-3-isobutylxanthine co-treated with the compound co-treated with bisphenol F] results in decreased expression of MYO5A mRNA (PMID 28628672)
- [INS protein co-treated with Dexamethasone co-treated with 1-Methyl-3-isobutylxanthine co-treated with the compound co-treated with bisphenol F] results in decreased expression of MYOF mRNA (PMID 28628672)
- [INS protein co-treated with Dexamethasone co-treated with 1-Methyl-3-isobutylxanthine co-treated with the compound co-treated with bisphenol F] results in decreased expression of MYPN mRNA (PMID 28628672)
- [INS protein co-treated with Dexamethasone co-treated with 1-Methyl-3-isobutylxanthine co-treated with the compound co-treated with bisphenol F] results in decreased expression of NAA40 mRNA (PMID 28628672)
- [INS protein co-treated with Dexamethasone co-treated with 1-Methyl-3-isobutylxanthine co-treated with the compound co-treated with bisphenol F] results in decreased expression of NAT9 mRNA (PMID 28628672)
- [INS protein co-treated with Dexamethasone co-treated with 1-Methyl-3-isobutylxanthine co-treated with the compound co-treated with bisphenol F] results in decreased expression of NAV1 mRNA (PMID 28628672)
- [INS protein co-treated with Dexamethasone co-treated with 1-Methyl-3-isobutylxanthine co-treated with the compound co-treated with bisphenol F] results in decreased expression of NAV2 mRNA (PMID 28628672)
- [INS protein co-treated with Dexamethasone co-treated with 1-Methyl-3-isobutylxanthine co-treated with the compound co-treated with bisphenol F] results in decreased expression of NBPF10 mRNA (PMID 28628672)
- [INS protein co-treated with Dexamethasone co-treated with 1-Methyl-3-isobutylxanthine co-treated with the compound co-treated with bisphenol F] results in decreased expression of NBPF14 mRNA (PMID 28628672)
- [INS protein co-treated with Dexamethasone co-treated with 1-Methyl-3-isobutylxanthine co-treated with the compound co-treated with bisphenol F] results in decreased expression of NBPF3 mRNA (PMID 28628672)
- [INS protein co-treated with Dexamethasone co-treated with 1-Methyl-3-isobutylxanthine co-treated with the compound co-treated with bisphenol F] results in decreased expression of NCOA3 mRNA (PMID 28628672)
- [INS protein co-treated with Dexamethasone co-treated with 1-Methyl-3-isobutylxanthine co-treated with the compound co-treated with bisphenol F] results in decreased expression of NCOR2 mRNA (PMID 28628672)
- [INS protein co-treated with Dexamethasone co-treated with 1-Methyl-3-isobutylxanthine co-treated with the compound co-treated with bisphenol F] results in decreased expression of NFAT5 mRNA (PMID 28628672)
- [INS protein co-treated with Dexamethasone co-treated with 1-Methyl-3-isobutylxanthine co-treated with the compound co-treated with bisphenol F] results in decreased expression of NGRN mRNA (PMID 28628672)
- [INS protein co-treated with Dexamethasone co-treated with 1-Methyl-3-isobutylxanthine co-treated with the compound co-treated with bisphenol F] results in decreased expression of NINL mRNA (PMID 28628672)
- [INS protein co-treated with Dexamethasone co-treated with 1-Methyl-3-isobutylxanthine co-treated with the compound co-treated with bisphenol F] results in decreased expression of NISCH mRNA (PMID 28628672)
- [INS protein co-treated with Dexamethasone co-treated with 1-Methyl-3-isobutylxanthine co-treated with the compound co-treated with bisphenol F] results in decreased expression of NMRAL2P mRNA (PMID 28628672)
- [INS protein co-treated with Dexamethasone co-treated with 1-Methyl-3-isobutylxanthine co-treated with the compound co-treated with bisphenol F] results in decreased expression of NOC3L mRNA (PMID 28628672)
- [INS protein co-treated with Dexamethasone co-treated with 1-Methyl-3-isobutylxanthine co-treated with the compound co-treated with bisphenol F] results in decreased expression of NOL11 mRNA (PMID 28628672)
- [INS protein co-treated with Dexamethasone co-treated with 1-Methyl-3-isobutylxanthine co-treated with the compound co-treated with bisphenol F] results in decreased expression of NOL6 mRNA (PMID 28628672)
- [INS protein co-treated with Dexamethasone co-treated with 1-Methyl-3-isobutylxanthine co-treated with the compound co-treated with bisphenol F] results in decreased expression of NOL8 mRNA (PMID 28628672)
- [INS protein co-treated with Dexamethasone co-treated with 1-Methyl-3-isobutylxanthine co-treated with the compound co-treated with bisphenol F] results in decreased expression of NOMO1 mRNA (PMID 28628672)
- [INS protein co-treated with Dexamethasone co-treated with 1-Methyl-3-isobutylxanthine co-treated with the compound co-treated with bisphenol F] results in decreased expression of NOP2 mRNA (PMID 28628672)
- [INS protein co-treated with Dexamethasone co-treated with 1-Methyl-3-isobutylxanthine co-treated with the compound co-treated with bisphenol F] results in decreased expression of NOP56P2 mRNA (PMID 28628672)
- [INS protein co-treated with Dexamethasone co-treated with 1-Methyl-3-isobutylxanthine co-treated with the compound co-treated with bisphenol F] results in decreased expression of NOTCH2 mRNA (PMID 28628672)
- [INS protein co-treated with Dexamethasone co-treated with 1-Methyl-3-isobutylxanthine co-treated with the compound co-treated with bisphenol F] results in decreased expression of NOTCH2NLA mRNA (PMID 28628672)
- [INS protein co-treated with Dexamethasone co-treated with 1-Methyl-3-isobutylxanthine co-treated with the compound co-treated with bisphenol F] results in decreased expression of NPC1 mRNA (PMID 28628672)
- [INS protein co-treated with Dexamethasone co-treated with 1-Methyl-3-isobutylxanthine co-treated with the compound co-treated with bisphenol F] results in decreased expression of NPIPA1 mRNA (PMID 28628672)
- [INS protein co-treated with Dexamethasone co-treated with 1-Methyl-3-isobutylxanthine co-treated with the compound co-treated with bisphenol F] results in decreased expression of NPIPB15 mRNA (PMID 28628672)
- [INS protein co-treated with Dexamethasone co-treated with 1-Methyl-3-isobutylxanthine co-treated with the compound co-treated with bisphenol F] results in decreased expression of NPIPB1P mRNA (PMID 28628672)
- [INS protein co-treated with Dexamethasone co-treated with 1-Methyl-3-isobutylxanthine co-treated with the compound co-treated with bisphenol F] results in decreased expression of NPIPB3 mRNA (PMID 28628672)
- [INS protein co-treated with Dexamethasone co-treated with 1-Methyl-3-isobutylxanthine co-treated with the compound co-treated with bisphenol F] results in decreased expression of NPIPB5 mRNA (PMID 28628672)
- [INS protein co-treated with Dexamethasone co-treated with 1-Methyl-3-isobutylxanthine co-treated with the compound co-treated with bisphenol F] results in decreased expression of NPIPB7 mRNA (PMID 28628672)
- [INS protein co-treated with Dexamethasone co-treated with 1-Methyl-3-isobutylxanthine co-treated with the compound co-treated with bisphenol F] results in decreased expression of NPM1P8 mRNA (PMID 28628672)
- [INS protein co-treated with Dexamethasone co-treated with 1-Methyl-3-isobutylxanthine co-treated with the compound co-treated with bisphenol F] results in decreased expression of NRBP2 mRNA (PMID 28628672)
- [INS protein co-treated with Dexamethasone co-treated with 1-Methyl-3-isobutylxanthine co-treated with the compound co-treated with bisphenol F] results in decreased expression of NSUN5 mRNA (PMID 28628672)
- [INS protein co-treated with Dexamethasone co-treated with 1-Methyl-3-isobutylxanthine co-treated with the compound co-treated with bisphenol F] results in decreased expression of NSUN5P1 mRNA (PMID 28628672)
- [INS protein co-treated with Dexamethasone co-treated with 1-Methyl-3-isobutylxanthine co-treated with the compound co-treated with bisphenol F] results in decreased expression of NUDT19 mRNA (PMID 28628672)
- [INS protein co-treated with Dexamethasone co-treated with 1-Methyl-3-isobutylxanthine co-treated with the compound co-treated with bisphenol F] results in decreased expression of NXF1 mRNA (PMID 28628672)
- [INS protein co-treated with Dexamethasone co-treated with 1-Methyl-3-isobutylxanthine co-treated with the compound co-treated with bisphenol F] results in decreased expression of OBSL1 mRNA (PMID 28628672)
- [INS protein co-treated with Dexamethasone co-treated with 1-Methyl-3-isobutylxanthine co-treated with the compound co-treated with bisphenol F] results in decreased expression of ODF2 mRNA (PMID 28628672)
- [INS protein co-treated with Dexamethasone co-treated with 1-Methyl-3-isobutylxanthine co-treated with the compound co-treated with bisphenol F] results in decreased expression of OGA mRNA (PMID 28628672)
- [INS protein co-treated with Dexamethasone co-treated with 1-Methyl-3-isobutylxanthine co-treated with the compound co-treated with bisphenol F] results in decreased expression of OGG1 mRNA (PMID 28628672)
- [INS protein co-treated with Dexamethasone co-treated with 1-Methyl-3-isobutylxanthine co-treated with the compound co-treated with bisphenol F] results in decreased expression of ORC6 mRNA (PMID 28628672)
- [INS protein co-treated with Dexamethasone co-treated with 1-Methyl-3-isobutylxanthine co-treated with the compound co-treated with bisphenol F] results in decreased expression of PABPC1L mRNA (PMID 28628672)
- [INS protein co-treated with Dexamethasone co-treated with 1-Methyl-3-isobutylxanthine co-treated with the compound co-treated with bisphenol F] results in decreased expression of PABPC1 mRNA (PMID 28628672)
- [INS protein co-treated with Dexamethasone co-treated with 1-Methyl-3-isobutylxanthine co-treated with the compound co-treated with bisphenol F] results in decreased expression of PACSIN2 mRNA (PMID 28628672)
- [INS protein co-treated with Dexamethasone co-treated with 1-Methyl-3-isobutylxanthine co-treated with the compound co-treated with bisphenol F] results in decreased expression of PALM2AKAP2 mRNA (PMID 28628672)
- [INS protein co-treated with Dexamethasone co-treated with 1-Methyl-3-isobutylxanthine co-treated with the compound co-treated with bisphenol F] results in decreased expression of PAMR1 mRNA (PMID 28628672)
- [INS protein co-treated with Dexamethasone co-treated with 1-Methyl-3-isobutylxanthine co-treated with the compound co-treated with bisphenol F] results in decreased expression of PCDHGA3 mRNA (PMID 28628672)
- [INS protein co-treated with Dexamethasone co-treated with 1-Methyl-3-isobutylxanthine co-treated with the compound co-treated with bisphenol F] results in decreased expression of PDCD7 mRNA (PMID 28628672)
- [INS protein co-treated with Dexamethasone co-treated with 1-Methyl-3-isobutylxanthine co-treated with the compound co-treated with bisphenol F] results in decreased expression of PDE4DIP mRNA (PMID 28628672)
- [INS protein co-treated with Dexamethasone co-treated with 1-Methyl-3-isobutylxanthine co-treated with the compound co-treated with bisphenol F] results in decreased expression of PDXDC2P mRNA (PMID 28628672)
- [INS protein co-treated with Dexamethasone co-treated with 1-Methyl-3-isobutylxanthine co-treated with the compound co-treated with bisphenol F] results in decreased expression of PDXK mRNA (PMID 28628672)
- [INS protein co-treated with Dexamethasone co-treated with 1-Methyl-3-isobutylxanthine co-treated with the compound co-treated with bisphenol F] results in decreased expression of PES1 mRNA (PMID 28628672)
- [INS protein co-treated with Dexamethasone co-treated with 1-Methyl-3-isobutylxanthine co-treated with the compound co-treated with bisphenol F] results in decreased expression of PFKP mRNA (PMID 28628672)
- [INS protein co-treated with Dexamethasone co-treated with 1-Methyl-3-isobutylxanthine co-treated with the compound co-treated with bisphenol F] results in decreased expression of PGGHG mRNA (PMID 28628672)
- [INS protein co-treated with Dexamethasone co-treated with 1-Methyl-3-isobutylxanthine co-treated with the compound co-treated with bisphenol F] results in decreased expression of PHB1P11 mRNA (PMID 28628672)
- [INS protein co-treated with Dexamethasone co-treated with 1-Methyl-3-isobutylxanthine co-treated with the compound co-treated with bisphenol F] results in decreased expression of PHC2 mRNA (PMID 28628672)
- [INS protein co-treated with Dexamethasone co-treated with 1-Methyl-3-isobutylxanthine co-treated with the compound co-treated with bisphenol F] results in decreased expression of PHLDB1 mRNA (PMID 28628672)
- [INS protein co-treated with Dexamethasone co-treated with 1-Methyl-3-isobutylxanthine co-treated with the compound co-treated with bisphenol F] results in decreased expression of PHLDB3 mRNA (PMID 28628672)
- [INS protein co-treated with Dexamethasone co-treated with 1-Methyl-3-isobutylxanthine co-treated with the compound co-treated with bisphenol F] results in decreased expression of PHLPP2 mRNA (PMID 28628672)
- [INS protein co-treated with Dexamethasone co-treated with 1-Methyl-3-isobutylxanthine co-treated with the compound co-treated with bisphenol F] results in decreased expression of PI4KA mRNA (PMID 28628672)
- [INS protein co-treated with Dexamethasone co-treated with 1-Methyl-3-isobutylxanthine co-treated with the compound co-treated with bisphenol F] results in decreased expression of PITPNM1 mRNA (PMID 28628672)
- [INS protein co-treated with Dexamethasone co-treated with 1-Methyl-3-isobutylxanthine co-treated with the compound co-treated with bisphenol F] results in decreased expression of PITRM1 mRNA (PMID 28628672)
- [INS protein co-treated with Dexamethasone co-treated with 1-Methyl-3-isobutylxanthine co-treated with the compound co-treated with bisphenol F] results in decreased expression of PKD1L2 mRNA (PMID 28628672)
- [INS protein co-treated with Dexamethasone co-treated with 1-Methyl-3-isobutylxanthine co-treated with the compound co-treated with bisphenol F] results in decreased expression of PKD1 mRNA (PMID 28628672)
- [INS protein co-treated with Dexamethasone co-treated with 1-Methyl-3-isobutylxanthine co-treated with the compound co-treated with bisphenol F] results in decreased expression of PLAGL1 mRNA (PMID 28628672)
- [INS protein co-treated with Dexamethasone co-treated with 1-Methyl-3-isobutylxanthine co-treated with the compound co-treated with bisphenol F] results in decreased expression of PLCB1 mRNA (PMID 28628672)
- [INS protein co-treated with Dexamethasone co-treated with 1-Methyl-3-isobutylxanthine co-treated with the compound co-treated with bisphenol F] results in decreased expression of PLCH2 mRNA (PMID 28628672)
- [INS protein co-treated with Dexamethasone co-treated with 1-Methyl-3-isobutylxanthine co-treated with the compound co-treated with bisphenol F] results in decreased expression of PLEC mRNA (PMID 28628672)
- [INS protein co-treated with Dexamethasone co-treated with 1-Methyl-3-isobutylxanthine co-treated with the compound co-treated with bisphenol F] results in decreased expression of PLXNA1 mRNA (PMID 28628672)
- [INS protein co-treated with Dexamethasone co-treated with 1-Methyl-3-isobutylxanthine co-treated with the compound co-treated with bisphenol F] results in decreased expression of PLXNA4 mRNA (PMID 28628672)
- [INS protein co-treated with Dexamethasone co-treated with 1-Methyl-3-isobutylxanthine co-treated with the compound co-treated with bisphenol F] results in decreased expression of PLXNB1 mRNA (PMID 28628672)
- [INS protein co-treated with Dexamethasone co-treated with 1-Methyl-3-isobutylxanthine co-treated with the compound co-treated with bisphenol F] results in decreased expression of PMPCA mRNA (PMID 28628672)
- [INS protein co-treated with Dexamethasone co-treated with 1-Methyl-3-isobutylxanthine co-treated with the compound co-treated with bisphenol F] results in decreased expression of PMS1 mRNA (PMID 28628672)
- [INS protein co-treated with Dexamethasone co-treated with 1-Methyl-3-isobutylxanthine co-treated with the compound co-treated with bisphenol F] results in decreased expression of PMS2P9 mRNA (PMID 28628672)
- [INS protein co-treated with Dexamethasone co-treated with 1-Methyl-3-isobutylxanthine co-treated with the compound co-treated with bisphenol F] results in decreased expression of PNPLA3 mRNA (PMID 28628672)
- [INS protein co-treated with Dexamethasone co-treated with 1-Methyl-3-isobutylxanthine co-treated with the compound co-treated with bisphenol F] results in decreased expression of POFUT2 mRNA (PMID 28628672)
- [INS protein co-treated with Dexamethasone co-treated with 1-Methyl-3-isobutylxanthine co-treated with the compound co-treated with bisphenol F] results in decreased expression of POM121 mRNA (PMID 28628672)
- [INS protein co-treated with Dexamethasone co-treated with 1-Methyl-3-isobutylxanthine co-treated with the compound co-treated with bisphenol F] results in decreased expression of POTEF mRNA (PMID 28628672)
- [INS protein co-treated with Dexamethasone co-treated with 1-Methyl-3-isobutylxanthine co-treated with the compound co-treated with bisphenol F] results in decreased expression of PPIA mRNA (PMID 28628672)
- [INS protein co-treated with Dexamethasone co-treated with 1-Methyl-3-isobutylxanthine co-treated with the compound co-treated with bisphenol F] results in decreased expression of PPIP5K1 mRNA (PMID 28628672)
- [INS protein co-treated with Dexamethasone co-treated with 1-Methyl-3-isobutylxanthine co-treated with the compound co-treated with bisphenol F] results in decreased expression of PPP1CA mRNA (PMID 28628672)
- [INS protein co-treated with Dexamethasone co-treated with 1-Methyl-3-isobutylxanthine co-treated with the compound co-treated with bisphenol F] results in decreased expression of PPP3CA mRNA (PMID 28628672)
- [INS protein co-treated with Dexamethasone co-treated with 1-Methyl-3-isobutylxanthine co-treated with the compound co-treated with bisphenol F] results in decreased expression of PRDM4 mRNA (PMID 28628672)
- [INS protein co-treated with Dexamethasone co-treated with 1-Methyl-3-isobutylxanthine co-treated with the compound co-treated with bisphenol F] results in decreased expression of PRDX2 mRNA (PMID 28628672)
- [INS protein co-treated with Dexamethasone co-treated with 1-Methyl-3-isobutylxanthine co-treated with the compound co-treated with bisphenol F] results in decreased expression of PRDX3 mRNA (PMID 28628672)
- [INS protein co-treated with Dexamethasone co-treated with 1-Methyl-3-isobutylxanthine co-treated with the compound co-treated with bisphenol F] results in decreased expression of PRKAG1 mRNA (PMID 28628672)
- [INS protein co-treated with Dexamethasone co-treated with 1-Methyl-3-isobutylxanthine co-treated with the compound co-treated with bisphenol F] results in decreased expression of PRKDC mRNA (PMID 28628672)
- [INS protein co-treated with Dexamethasone co-treated with 1-Methyl-3-isobutylxanthine co-treated with the compound co-treated with bisphenol F] results in decreased expression of PRMT1 mRNA (PMID 28628672)
- [INS protein co-treated with Dexamethasone co-treated with 1-Methyl-3-isobutylxanthine co-treated with the compound co-treated with bisphenol F] results in decreased expression of PRMT2 mRNA (PMID 28628672)
- [INS protein co-treated with Dexamethasone co-treated with 1-Methyl-3-isobutylxanthine co-treated with the compound co-treated with bisphenol F] results in decreased expression of PRMT3 mRNA (PMID 28628672)
- [INS protein co-treated with Dexamethasone co-treated with 1-Methyl-3-isobutylxanthine co-treated with the compound co-treated with bisphenol F] results in decreased expression of PRPF8 mRNA (PMID 28628672)
- [INS protein co-treated with Dexamethasone co-treated with 1-Methyl-3-isobutylxanthine co-treated with the compound co-treated with bisphenol F] results in decreased expression of PRPSAP1 mRNA (PMID 28628672)
- [INS protein co-treated with Dexamethasone co-treated with 1-Methyl-3-isobutylxanthine co-treated with the compound co-treated with bisphenol F] results in decreased expression of PRPSAP2 mRNA (PMID 28628672)
- [INS protein co-treated with Dexamethasone co-treated with 1-Methyl-3-isobutylxanthine co-treated with the compound co-treated with bisphenol F] results in decreased expression of PRRC1 mRNA (PMID 28628672)
- [INS protein co-treated with Dexamethasone co-treated with 1-Methyl-3-isobutylxanthine co-treated with the compound co-treated with bisphenol F] results in decreased expression of PRRC2B mRNA (PMID 28628672)
- [INS protein co-treated with Dexamethasone co-treated with 1-Methyl-3-isobutylxanthine co-treated with the compound co-treated with bisphenol F] results in decreased expression of PRRC2C mRNA (PMID 28628672)
- [INS protein co-treated with Dexamethasone co-treated with 1-Methyl-3-isobutylxanthine co-treated with the compound co-treated with bisphenol F] results in decreased expression of PRRG3 mRNA (PMID 28628672)
- [INS protein co-treated with Dexamethasone co-treated with 1-Methyl-3-isobutylxanthine co-treated with the compound co-treated with bisphenol F] results in decreased expression of PRSS12 mRNA (PMID 28628672)
- [INS protein co-treated with Dexamethasone co-treated with 1-Methyl-3-isobutylxanthine co-treated with the compound co-treated with bisphenol F] results in decreased expression of PTPN14 mRNA (PMID 28628672)
- [INS protein co-treated with Dexamethasone co-treated with 1-Methyl-3-isobutylxanthine co-treated with the compound co-treated with bisphenol F] results in decreased expression of PTPRF mRNA (PMID 28628672)
- [INS protein co-treated with Dexamethasone co-treated with 1-Methyl-3-isobutylxanthine co-treated with the compound co-treated with bisphenol F] results in decreased expression of PUS7 mRNA (PMID 28628672)
- [INS protein co-treated with Dexamethasone co-treated with 1-Methyl-3-isobutylxanthine co-treated with the compound co-treated with bisphenol F] results in decreased expression of PWWP2A mRNA (PMID 28628672)
- [INS protein co-treated with Dexamethasone co-treated with 1-Methyl-3-isobutylxanthine co-treated with the compound co-treated with bisphenol F] results in decreased expression of RAB29 mRNA (PMID 28628672)
- [INS protein co-treated with Dexamethasone co-treated with 1-Methyl-3-isobutylxanthine co-treated with the compound co-treated with bisphenol F] results in decreased expression of RACK1 mRNA (PMID 28628672)
- [INS protein co-treated with Dexamethasone co-treated with 1-Methyl-3-isobutylxanthine co-treated with the compound co-treated with bisphenol F] results in decreased expression of RAD51-AS1 mRNA (PMID 28628672)
- [INS protein co-treated with Dexamethasone co-treated with 1-Methyl-3-isobutylxanthine co-treated with the compound co-treated with bisphenol F] results in decreased expression of RAI1 mRNA (PMID 28628672)
- [INS protein co-treated with Dexamethasone co-treated with 1-Methyl-3-isobutylxanthine co-treated with the compound co-treated with bisphenol F] results in decreased expression of RAN mRNA (PMID 28628672)
- [INS protein co-treated with Dexamethasone co-treated with 1-Methyl-3-isobutylxanthine co-treated with the compound co-treated with bisphenol F] results in decreased expression of RASA1 mRNA (PMID 28628672)
- [INS protein co-treated with Dexamethasone co-treated with 1-Methyl-3-isobutylxanthine co-treated with the compound co-treated with bisphenol F] results in decreased expression of RERE mRNA (PMID 28628672)
- [INS protein co-treated with Dexamethasone co-treated with 1-Methyl-3-isobutylxanthine co-treated with the compound co-treated with bisphenol F] results in decreased expression of RFT1 mRNA (PMID 28628672)
- [INS protein co-treated with Dexamethasone co-treated with 1-Methyl-3-isobutylxanthine co-treated with the compound co-treated with bisphenol F] results in decreased expression of RHBDF1 mRNA (PMID 28628672)
- [INS protein co-treated with Dexamethasone co-treated with 1-Methyl-3-isobutylxanthine co-treated with the compound co-treated with bisphenol F] results in decreased expression of RHOC mRNA (PMID 28628672)
- [INS protein co-treated with Dexamethasone co-treated with 1-Methyl-3-isobutylxanthine co-treated with the compound co-treated with bisphenol F] results in decreased expression of RIC8A mRNA (PMID 28628672)
- [INS protein co-treated with Dexamethasone co-treated with 1-Methyl-3-isobutylxanthine co-treated with the compound co-treated with bisphenol F] results in decreased expression of RILPL1 mRNA (PMID 28628672)
- [INS protein co-treated with Dexamethasone co-treated with 1-Methyl-3-isobutylxanthine co-treated with the compound co-treated with bisphenol F] results in decreased expression of RNASEH1 mRNA (PMID 28628672)
- [INS protein co-treated with Dexamethasone co-treated with 1-Methyl-3-isobutylxanthine co-treated with the compound co-treated with bisphenol F] results in decreased expression of RNF114 mRNA (PMID 28628672)
- [INS protein co-treated with Dexamethasone co-treated with 1-Methyl-3-isobutylxanthine co-treated with the compound co-treated with bisphenol F] results in decreased expression of RNF115 mRNA (PMID 28628672)
- [INS protein co-treated with Dexamethasone co-treated with 1-Methyl-3-isobutylxanthine co-treated with the compound co-treated with bisphenol F] results in decreased expression of RNF24 mRNA (PMID 28628672)
- [INS protein co-treated with Dexamethasone co-treated with 1-Methyl-3-isobutylxanthine co-treated with the compound co-treated with bisphenol F] results in decreased expression of RNF31 mRNA (PMID 28628672)
- [INS protein co-treated with Dexamethasone co-treated with 1-Methyl-3-isobutylxanthine co-treated with the compound co-treated with bisphenol F] results in decreased expression of RNH1 mRNA (PMID 28628672)
- [INS protein co-treated with Dexamethasone co-treated with 1-Methyl-3-isobutylxanthine co-treated with the compound co-treated with bisphenol F] results in decreased expression of RPL10A mRNA (PMID 28628672)
- [INS protein co-treated with Dexamethasone co-treated with 1-Methyl-3-isobutylxanthine co-treated with the compound co-treated with bisphenol F] results in decreased expression of RPL13A mRNA (PMID 28628672)
- [INS protein co-treated with Dexamethasone co-treated with 1-Methyl-3-isobutylxanthine co-treated with the compound co-treated with bisphenol F] results in decreased expression of RPL13 mRNA (PMID 28628672)
- [INS protein co-treated with Dexamethasone co-treated with 1-Methyl-3-isobutylxanthine co-treated with the compound co-treated with bisphenol F] results in decreased expression of RPL17 mRNA (PMID 28628672)
- [INS protein co-treated with Dexamethasone co-treated with 1-Methyl-3-isobutylxanthine co-treated with the compound co-treated with bisphenol F] results in decreased expression of RPL17P33 mRNA (PMID 28628672)
- [INS protein co-treated with Dexamethasone co-treated with 1-Methyl-3-isobutylxanthine co-treated with the compound co-treated with bisphenol F] results in decreased expression of RPL19 mRNA (PMID 28628672)
- [INS protein co-treated with Dexamethasone co-treated with 1-Methyl-3-isobutylxanthine co-treated with the compound co-treated with bisphenol F] results in decreased expression of RPL23AP32 mRNA (PMID 28628672)
- [INS protein co-treated with Dexamethasone co-treated with 1-Methyl-3-isobutylxanthine co-treated with the compound co-treated with bisphenol F] results in decreased expression of RPL26P11 mRNA (PMID 28628672)
- [INS protein co-treated with Dexamethasone co-treated with 1-Methyl-3-isobutylxanthine co-treated with the compound co-treated with bisphenol F] results in decreased expression of RPL32 mRNA (PMID 28628672)
- [INS protein co-treated with Dexamethasone co-treated with 1-Methyl-3-isobutylxanthine co-treated with the compound co-treated with bisphenol F] results in decreased expression of RPLP2 mRNA (PMID 28628672)
- [INS protein co-treated with Dexamethasone co-treated with 1-Methyl-3-isobutylxanthine co-treated with the compound co-treated with bisphenol F] results in decreased expression of RPS10 mRNA (PMID 28628672)
- [INS protein co-treated with Dexamethasone co-treated with 1-Methyl-3-isobutylxanthine co-treated with the compound co-treated with bisphenol F] results in decreased expression of RPS18 mRNA (PMID 28628672)
- [INS protein co-treated with Dexamethasone co-treated with 1-Methyl-3-isobutylxanthine co-treated with the compound co-treated with bisphenol F] results in decreased expression of RPS27 mRNA (PMID 28628672)
- [INS protein co-treated with Dexamethasone co-treated with 1-Methyl-3-isobutylxanthine co-treated with the compound co-treated with bisphenol F] results in decreased expression of RPS2P18 mRNA (PMID 28628672)
- [INS protein co-treated with Dexamethasone co-treated with 1-Methyl-3-isobutylxanthine co-treated with the compound co-treated with bisphenol F] results in decreased expression of RPS2P32 mRNA (PMID 28628672)
- [INS protein co-treated with Dexamethasone co-treated with 1-Methyl-3-isobutylxanthine co-treated with the compound co-treated with bisphenol F] results in decreased expression of RPS3 mRNA (PMID 28628672)

Compound: Indomethacin (MeSH D007213)
